epigallocatechin gallate (part 9 of 12)
Homo sapiens, Comparative Toxicogenomics Database, MeSH C045651

- Acetylcysteine inhibits the reaction [epigallocatechin gallate results in increased expression of SLC2A3 protein] (PMID 31857147)
- [potassium chromate(VI) co-treated with epigallocatechin gallate] results in increased expression of SLC2A3 mRNA (PMID 22079256)
- epigallocatechin gallate inhibits the reaction [zinc chloride results in increased expression of SLC30A1 mRNA] (PMID 20471814)
- [potassium chromate(VI) co-treated with epigallocatechin gallate] results in increased expression of SLC30A1 mRNA (PMID 22079256)
- [potassium chromate(VI) co-treated with epigallocatechin gallate] results in decreased expression of SLC30A4 mRNA (PMID 22079256)
- epigallocatechin gallate inhibits the reaction [Cisplatin results in increased degradation of SLC31A1 protein] (PMID 25927922, 27270317)
- epigallocatechin gallate results in increased expression of and affects the localization of SLC31A1 protein (PMID 27270317)
- [potassium chromate(VI) co-treated with epigallocatechin gallate] results in decreased expression of SLC33A1 mRNA (PMID 22079256)
- [potassium chromate(VI) co-treated with epigallocatechin gallate] results in decreased expression of SLC35A1 mRNA (PMID 22079256)
- [potassium chromate(VI) co-treated with epigallocatechin gallate] results in decreased expression of SLC35A5 mRNA (PMID 22079256)
- [potassium chromate(VI) co-treated with epigallocatechin gallate] results in decreased expression of SLC35B2 mRNA (PMID 22079256)
- [potassium chromate(VI) co-treated with epigallocatechin gallate] results in decreased expression of SLC35D2 mRNA (PMID 22079256)
- [potassium chromate(VI) co-treated with epigallocatechin gallate] results in decreased expression of SLC35D4 mRNA (PMID 22079256)
- [potassium chromate(VI) co-treated with epigallocatechin gallate] results in decreased expression of SLC35E3 mRNA (PMID 22079256)
- [potassium chromate(VI) co-treated with epigallocatechin gallate] results in decreased expression of SLC35F5 mRNA (PMID 22079256)
- [potassium chromate(VI) co-treated with epigallocatechin gallate] results in decreased expression of SLC35G1 mRNA (PMID 22079256)
- [potassium chromate(VI) co-treated with epigallocatechin gallate] results in decreased expression of SLC38A4 mRNA (PMID 22079256)
- [potassium chromate(VI) co-treated with epigallocatechin gallate] results in decreased expression of SLC38A6 mRNA (PMID 22079256)
- [potassium chromate(VI) co-treated with epigallocatechin gallate] results in decreased expression of SLC38A9 mRNA (PMID 22079256)
- [potassium chromate(VI) co-treated with epigallocatechin gallate] results in decreased expression of SLC39A10 mRNA (PMID 22079256)
- [potassium chromate(VI) co-treated with epigallocatechin gallate] results in decreased expression of SLC40A1 mRNA (PMID 22079256)
- [potassium chromate(VI) co-treated with epigallocatechin gallate] results in decreased expression of SLC41A2 mRNA (PMID 22079256)
- [potassium chromate(VI) co-treated with epigallocatechin gallate] results in decreased expression of SLC43A3 mRNA (PMID 22079256)
- [potassium chromate(VI) co-treated with epigallocatechin gallate] results in decreased expression of SLC46A3 mRNA (PMID 22079256)
- [potassium chromate(VI) co-treated with epigallocatechin gallate] results in decreased expression of SLC4A7 mRNA (PMID 22079256)
- [potassium chromate(VI) co-treated with epigallocatechin gallate] results in decreased expression of SLC50A1 mRNA (PMID 22079256)
- epigallocatechin gallate inhibits the reaction [Chenodeoxycholic Acid results in increased expression of SLC51A mRNA] (PMID 22178739)
- epigallocatechin gallate inhibits the reaction [GW 4064 results in increased expression of SLC51A mRNA] (PMID 22178739)
- epigallocatechin gallate inhibits the reaction [Chenodeoxycholic Acid results in increased expression of SLC51B mRNA] (PMID 22178739)
- epigallocatechin gallate inhibits the reaction [GW 4064 results in increased expression of SLC51B mRNA] (PMID 22178739)
- [potassium chromate(VI) co-treated with epigallocatechin gallate] results in decreased expression of SLC5A3 mRNA (PMID 22079256)
- [potassium chromate(VI) co-treated with epigallocatechin gallate] results in decreased expression of SLC5A6 mRNA (PMID 22079256)
- [potassium chromate(VI) co-treated with epigallocatechin gallate] results in decreased expression of SLC66A1LP mRNA (PMID 22079256)
- [potassium chromate(VI) co-treated with epigallocatechin gallate] results in increased expression of SLC6A13 mRNA (PMID 22079256)
- [potassium chromate(VI) co-treated with epigallocatechin gallate] results in decreased expression of SLC6A6 mRNA (PMID 22079256)
- [potassium chromate(VI) co-treated with epigallocatechin gallate] results in increased expression of SLC6A8 mRNA (PMID 22079256)
- [potassium chromate(VI) co-treated with epigallocatechin gallate] results in increased expression of SLC7A6OS mRNA (PMID 22079256)
- [potassium chromate(VI) co-treated with epigallocatechin gallate] results in decreased expression of SLCO3A1 mRNA (PMID 22079256)
- [potassium chromate(VI) co-treated with epigallocatechin gallate] results in decreased expression of SLMAP mRNA (PMID 22079256)
- epigallocatechin gallate inhibits the reaction [Ozone results in decreased secretion of SLPI protein] (PMID 22496898)
- [potassium chromate(VI) co-treated with epigallocatechin gallate] results in decreased expression of SLX4IP mRNA (PMID 22079256)
- [potassium chromate(VI) co-treated with epigallocatechin gallate] results in decreased expression of SLX9 mRNA (PMID 22079256)
- [potassium chromate(VI) co-treated with epigallocatechin gallate] results in decreased expression of SMAD1 mRNA (PMID 22079256)
- [potassium chromate(VI) co-treated with epigallocatechin gallate] results in decreased expression of SMAD3 mRNA (PMID 22079256)
- [potassium chromate(VI) co-treated with epigallocatechin gallate] results in decreased expression of SMAD6 mRNA (PMID 22079256)
- [potassium chromate(VI) co-treated with epigallocatechin gallate] results in decreased expression of SMARCA1 mRNA (PMID 22079256)
- [potassium chromate(VI) co-treated with epigallocatechin gallate] results in decreased expression of SMARCA2 mRNA (PMID 22079256)
- [potassium chromate(VI) co-treated with epigallocatechin gallate] results in decreased expression of SMARCAD1 mRNA (PMID 22079256)
- [potassium chromate(VI) co-treated with epigallocatechin gallate] results in decreased expression of SMARCAL1 mRNA (PMID 22079256)
- [potassium chromate(VI) co-treated with epigallocatechin gallate] results in decreased expression of SMARCB1 mRNA (PMID 22079256)
- [potassium chromate(VI) co-treated with epigallocatechin gallate] results in decreased expression of SMC2 mRNA (PMID 22079256)
- [potassium chromate(VI) co-treated with epigallocatechin gallate] results in decreased expression of SMC6 mRNA (PMID 22079256)
- [potassium chromate(VI) co-treated with epigallocatechin gallate] results in decreased expression of SMCO4 mRNA (PMID 22079256)
- [potassium chromate(VI) co-treated with epigallocatechin gallate] results in decreased expression of SMIM8 mRNA (PMID 22079256)
- epigallocatechin gallate affects the splicing of and results in increased expression of SMN2 mRNA alternative form (PMID 17962980)
- [potassium chromate(VI) co-treated with epigallocatechin gallate] results in increased expression of SMOX mRNA (PMID 22079256)
- epigallocatechin gallate inhibits the reaction [potassium chromate(VI) results in decreased expression of SMUG1 mRNA] (PMID 22079256)
- [potassium chromate(VI) co-treated with epigallocatechin gallate] results in decreased expression of SMUG1 mRNA (PMID 22079256)
- [potassium chromate(VI) co-treated with epigallocatechin gallate] results in increased expression of SNAI1 mRNA (PMID 22079256)
- [potassium chromate(VI) co-treated with epigallocatechin gallate] results in decreased expression of SNAPIN mRNA (PMID 22079256)
- [potassium chromate(VI) co-treated with epigallocatechin gallate] results in increased expression of SNHG12 mRNA (PMID 22079256)
- [potassium chromate(VI) co-treated with epigallocatechin gallate] results in increased expression of SNHG29 mRNA (PMID 22079256)
- [potassium chromate(VI) co-treated with epigallocatechin gallate] results in increased expression of SNHG32 mRNA (PMID 22079256)
- [potassium chromate(VI) co-treated with epigallocatechin gallate] results in increased expression of SNIP1 mRNA (PMID 22079256)
- [potassium chromate(VI) co-treated with epigallocatechin gallate] results in increased expression of SNORA1 mRNA (PMID 22079256)
- [potassium chromate(VI) co-treated with epigallocatechin gallate] results in increased expression of SNORA14B mRNA (PMID 22079256)
- [potassium chromate(VI) co-treated with epigallocatechin gallate] results in increased expression of SNORA28 mRNA (PMID 22079256)
- [potassium chromate(VI) co-treated with epigallocatechin gallate] results in increased expression of SNORA29 mRNA (PMID 22079256)
- [potassium chromate(VI) co-treated with epigallocatechin gallate] results in increased expression of SNORA2A mRNA (PMID 22079256)
- [potassium chromate(VI) co-treated with epigallocatechin gallate] results in increased expression of SNORA33 mRNA (PMID 22079256)
- [potassium chromate(VI) co-treated with epigallocatechin gallate] results in increased expression of SNORA3B mRNA (PMID 22079256)
- [potassium chromate(VI) co-treated with epigallocatechin gallate] results in increased expression of SNORA41 mRNA (PMID 22079256)
- [potassium chromate(VI) co-treated with epigallocatechin gallate] results in increased expression of SNORA54 mRNA (PMID 22079256)
- [potassium chromate(VI) co-treated with epigallocatechin gallate] results in increased expression of SNORA55 mRNA (PMID 22079256)
- [potassium chromate(VI) co-treated with epigallocatechin gallate] results in increased expression of SNORA5A mRNA (PMID 22079256)
- [potassium chromate(VI) co-treated with epigallocatechin gallate] results in increased expression of SNORA5C mRNA (PMID 22079256)
- [potassium chromate(VI) co-treated with epigallocatechin gallate] results in increased expression of SNORA6 mRNA (PMID 22079256)
- [potassium chromate(VI) co-treated with epigallocatechin gallate] results in increased expression of SNORA60 mRNA (PMID 22079256)
- [potassium chromate(VI) co-treated with epigallocatechin gallate] results in increased expression of SNORA69 mRNA (PMID 22079256)
- [potassium chromate(VI) co-treated with epigallocatechin gallate] results in increased expression of SNORA74A mRNA (PMID 22079256)
- [potassium chromate(VI) co-treated with epigallocatechin gallate] results in increased expression of SNORA75 mRNA (PMID 22079256)
- [potassium chromate(VI) co-treated with epigallocatechin gallate] results in increased expression of SNORD12C mRNA (PMID 22079256)
- [potassium chromate(VI) co-treated with epigallocatechin gallate] results in increased expression of SNORD13P2 mRNA (PMID 22079256)
- [potassium chromate(VI) co-treated with epigallocatechin gallate] results in increased expression of SNORD15A mRNA (PMID 22079256)
- [potassium chromate(VI) co-treated with epigallocatechin gallate] results in increased expression of SNORD1A mRNA (PMID 22079256)
- [potassium chromate(VI) co-treated with epigallocatechin gallate] results in increased expression of SNORD20 mRNA (PMID 22079256)
- [potassium chromate(VI) co-treated with epigallocatechin gallate] results in increased expression of SNORD21 mRNA (PMID 22079256)
- [potassium chromate(VI) co-treated with epigallocatechin gallate] results in increased expression of SNORD28 mRNA (PMID 22079256)
- [potassium chromate(VI) co-treated with epigallocatechin gallate] results in increased expression of SNORD30 mRNA (PMID 22079256)
- [potassium chromate(VI) co-treated with epigallocatechin gallate] results in increased expression of SNORD38A mRNA (PMID 22079256)
- [potassium chromate(VI) co-treated with epigallocatechin gallate] results in increased expression of SNORD38B mRNA (PMID 22079256)
- [potassium chromate(VI) co-treated with epigallocatechin gallate] results in increased expression of SNORD42A mRNA (PMID 22079256)
- [potassium chromate(VI) co-treated with epigallocatechin gallate] results in increased expression of SNORD42B mRNA (PMID 22079256)
- [potassium chromate(VI) co-treated with epigallocatechin gallate] results in increased expression of SNORD43 mRNA (PMID 22079256)
- [potassium chromate(VI) co-treated with epigallocatechin gallate] results in increased expression of SNORD44 mRNA (PMID 22079256)
- [potassium chromate(VI) co-treated with epigallocatechin gallate] results in increased expression of SNORD45C mRNA (PMID 22079256)
- [potassium chromate(VI) co-treated with epigallocatechin gallate] results in increased expression of SNORD49A mRNA (PMID 22079256)
- [potassium chromate(VI) co-treated with epigallocatechin gallate] results in increased expression of SNORD49B mRNA (PMID 22079256)
- [potassium chromate(VI) co-treated with epigallocatechin gallate] results in increased expression of SNORD4A mRNA (PMID 22079256)
- [potassium chromate(VI) co-treated with epigallocatechin gallate] results in increased expression of SNORD4B mRNA (PMID 22079256)
- [potassium chromate(VI) co-treated with epigallocatechin gallate] results in increased expression of SNORD50A mRNA (PMID 22079256)
- [potassium chromate(VI) co-treated with epigallocatechin gallate] results in increased expression of SNORD50B mRNA (PMID 22079256)
- [potassium chromate(VI) co-treated with epigallocatechin gallate] results in increased expression of SNORD51 mRNA (PMID 22079256)
- [potassium chromate(VI) co-treated with epigallocatechin gallate] results in increased expression of SNORD53 mRNA (PMID 22079256)
- [potassium chromate(VI) co-treated with epigallocatechin gallate] results in increased expression of SNORD54 mRNA (PMID 22079256)
- [potassium chromate(VI) co-treated with epigallocatechin gallate] results in increased expression of SNORD55 mRNA (PMID 22079256)
- [potassium chromate(VI) co-treated with epigallocatechin gallate] results in increased expression of SNORD58A mRNA (PMID 22079256)
- [potassium chromate(VI) co-treated with epigallocatechin gallate] results in increased expression of SNORD6 mRNA (PMID 22079256)
- [potassium chromate(VI) co-treated with epigallocatechin gallate] results in increased expression of SNORD63 mRNA (PMID 22079256)
- [potassium chromate(VI) co-treated with epigallocatechin gallate] results in increased expression of SNORD73A mRNA (PMID 22079256)
- [potassium chromate(VI) co-treated with epigallocatechin gallate] results in increased expression of SNORD74 mRNA (PMID 22079256)
- [potassium chromate(VI) co-treated with epigallocatechin gallate] results in increased expression of SNORD75 mRNA (PMID 22079256)
- [potassium chromate(VI) co-treated with epigallocatechin gallate] results in increased expression of SNORD77 mRNA (PMID 22079256)
- [potassium chromate(VI) co-treated with epigallocatechin gallate] results in increased expression of SNORD78 mRNA (PMID 22079256)
- [potassium chromate(VI) co-treated with epigallocatechin gallate] results in increased expression of SNORD79 mRNA (PMID 22079256)
- [potassium chromate(VI) co-treated with epigallocatechin gallate] results in increased expression of SNORD82 mRNA (PMID 22079256)
- [potassium chromate(VI) co-treated with epigallocatechin gallate] results in increased expression of SNORD83B mRNA (PMID 22079256)
- [potassium chromate(VI) co-treated with epigallocatechin gallate] results in increased expression of SNORD95 mRNA (PMID 22079256)
- [potassium chromate(VI) co-treated with epigallocatechin gallate] results in increased expression of SNORD96A mRNA (PMID 22079256)
- [potassium chromate(VI) co-treated with epigallocatechin gallate] results in decreased expression of SNRNP40 mRNA (PMID 22079256)
- [potassium chromate(VI) co-treated with epigallocatechin gallate] results in decreased expression of SNUPN mRNA (PMID 22079256)
- [potassium chromate(VI) co-treated with epigallocatechin gallate] results in decreased expression of SNX13 mRNA (PMID 22079256)
- [potassium chromate(VI) co-treated with epigallocatechin gallate] results in decreased expression of SNX24 mRNA (PMID 22079256)
- [potassium chromate(VI) co-treated with epigallocatechin gallate] results in decreased expression of SNX25 mRNA (PMID 22079256)
- [potassium chromate(VI) co-treated with epigallocatechin gallate] results in decreased expression of SNX29 mRNA (PMID 22079256)
- [potassium chromate(VI) co-treated with epigallocatechin gallate] results in decreased expression of SNX4 mRNA (PMID 22079256)
- [potassium chromate(VI) co-treated with epigallocatechin gallate] results in decreased expression of SNX8 mRNA (PMID 22079256)
- [potassium chromate(VI) co-treated with epigallocatechin gallate] results in decreased expression of SNX9 mRNA (PMID 22079256)
- epigallocatechin gallate inhibits the reaction [sodium arsenite results in increased expression of SOD1 protein] (PMID 38146662)
- [epigallocatechin gallate co-treated with gallocatechol co-treated with epicatechin gallate co-treated with Catechin analog] results in increased activity of SOD2 protein (PMID 26187476)
- [epigallocatechin gallate co-treated with leptomycin B] results in increased expression of SOD2 mRNA (PMID 25922640)
- SOD2 protein inhibits the reaction [epigallocatechin gallate analog results in increased abundance of Reactive Oxygen Species] (PMID 16115949)
- [potassium chromate(VI) co-treated with epigallocatechin gallate] results in decreased expression of SOS2 mRNA (PMID 22079256)
- [potassium chromate(VI) co-treated with epigallocatechin gallate] results in increased expression of SOWAHC mRNA (PMID 22079256)
- [potassium chromate(VI) co-treated with epigallocatechin gallate] results in decreased expression of SP100 mRNA (PMID 22079256)
- [potassium chromate(VI) co-treated with epigallocatechin gallate] results in decreased expression of SPAG16 mRNA (PMID 22079256)
- [potassium chromate(VI) co-treated with epigallocatechin gallate] results in increased expression of SPANXA2-OT1 mRNA (PMID 22079256)
- [potassium chromate(VI) co-treated with epigallocatechin gallate] results in decreased expression of SPAST mRNA (PMID 22079256)
- [potassium chromate(VI) co-treated with epigallocatechin gallate] results in increased expression of SPATA31G1 mRNA (PMID 22079256)
- [potassium chromate(VI) co-treated with epigallocatechin gallate] results in decreased expression of SPC24 mRNA (PMID 22079256)
- [potassium chromate(VI) co-treated with epigallocatechin gallate] results in decreased expression of SPCS3 mRNA (PMID 22079256)
- [potassium chromate(VI) co-treated with epigallocatechin gallate] results in decreased expression of SPG11 mRNA (PMID 22079256)
- [potassium chromate(VI) co-treated with epigallocatechin gallate] results in decreased expression of SPIRE1 mRNA (PMID 22079256)
- [potassium chromate(VI) co-treated with epigallocatechin gallate] results in increased expression of SPMIP6 mRNA (PMID 22079256)
- [potassium chromate(VI) co-treated with epigallocatechin gallate] results in increased expression of SPRED2 mRNA (PMID 22079256)
- [potassium chromate(VI) co-treated with epigallocatechin gallate] results in increased expression of SPRY4 mRNA (PMID 22079256)
- [potassium chromate(VI) co-treated with epigallocatechin gallate] results in decreased expression of SPRYD3 mRNA (PMID 22079256)
- [potassium chromate(VI) co-treated with epigallocatechin gallate] results in decreased expression of SPTLC2 mRNA (PMID 22079256)
- [potassium chromate(VI) co-treated with epigallocatechin gallate] results in increased expression of SPTY2D1 mRNA (PMID 22079256)
- [potassium chromate(VI) co-treated with epigallocatechin gallate] results in decreased expression of SQLE mRNA (PMID 22079256)
- [potassium chromate(VI) co-treated with epigallocatechin gallate] results in decreased expression of SQOR mRNA (PMID 22079256)
- [potassium chromate(VI) co-treated with epigallocatechin gallate] results in increased expression of SQSTM1 mRNA (PMID 22079256)
- [potassium chromate(VI) co-treated with epigallocatechin gallate] results in decreased expression of SRBD1 mRNA (PMID 22079256)
- [potassium chromate(VI) co-treated with epigallocatechin gallate] results in decreased expression of SRGAP1 mRNA (PMID 22079256)
- [potassium chromate(VI) co-treated with epigallocatechin gallate] results in decreased expression of SRGAP2 mRNA (PMID 22079256)
- [potassium chromate(VI) co-treated with epigallocatechin gallate] results in decreased expression of SRI mRNA (PMID 22079256)
- [potassium chromate(VI) co-treated with epigallocatechin gallate] results in decreased expression of SRPK2 mRNA (PMID 22079256)
- [potassium chromate(VI) co-treated with epigallocatechin gallate] results in increased expression of SRRM1 mRNA (PMID 22079256)
- [potassium chromate(VI) co-treated with epigallocatechin gallate] results in increased expression of SRSF6 mRNA (PMID 22079256)
- [potassium chromate(VI) co-treated with epigallocatechin gallate] results in decreased expression of SSBP2 mRNA (PMID 22079256)
- [potassium chromate(VI) co-treated with epigallocatechin gallate] results in decreased expression of SSBP3 mRNA (PMID 22079256)
- [potassium chromate(VI) co-treated with epigallocatechin gallate] results in increased expression of SSBP3-AS1 mRNA (PMID 22079256)
- [potassium chromate(VI) co-treated with epigallocatechin gallate] results in decreased expression of SSH1 mRNA (PMID 22079256)
- [potassium chromate(VI) co-treated with epigallocatechin gallate] results in decreased expression of SSH2 mRNA (PMID 22079256)
- [potassium chromate(VI) co-treated with epigallocatechin gallate] results in increased expression of SSRP1 mRNA (PMID 22079256)
- [potassium chromate(VI) co-treated with epigallocatechin gallate] results in decreased expression of ST6GALNAC2 mRNA (PMID 22079256)
- [potassium chromate(VI) co-treated with epigallocatechin gallate] results in decreased expression of ST6GALNAC5 mRNA (PMID 22079256)
- [potassium chromate(VI) co-treated with epigallocatechin gallate] results in decreased expression of STAG1 mRNA (PMID 22079256)
- [potassium chromate(VI) co-treated with epigallocatechin gallate] results in decreased expression of STAG2 mRNA (PMID 22079256)
- [potassium chromate(VI) co-treated with epigallocatechin gallate] results in decreased expression of STAM2 mRNA (PMID 22079256)
- [potassium chromate(VI) co-treated with epigallocatechin gallate] results in decreased expression of STAMBPL1 mRNA (PMID 22079256)
- [potassium chromate(VI) co-treated with epigallocatechin gallate] results in decreased expression of STARD13 mRNA (PMID 22079256)
- [potassium chromate(VI) co-treated with epigallocatechin gallate] results in decreased expression of STAT1 mRNA (PMID 22079256)
- [potassium chromate(VI) co-treated with epigallocatechin gallate] results in decreased expression of STAT2 mRNA (PMID 22079256)
- [Docetaxel co-treated with epigallocatechin gallate co-treated with Quercetin] results in decreased expression of and results in decreased phosphorylation of STAT3 protein (PMID 25655047)
- Docetaxel promotes the reaction [[epigallocatechin gallate co-treated with Quercetin] results in decreased phosphorylation of STAT3 protein] (PMID 25655047)
- [epigallocatechin gallate co-treated with Quercetin] promotes the reaction [Docetaxel results in decreased phosphorylation of STAT3 protein] (PMID 25655047)
- [epigallocatechin gallate co-treated with Quercetin] results in decreased expression of and results in decreased phosphorylation of STAT3 protein (PMID 25655047)
- [potassium chromate(VI) co-treated with epigallocatechin gallate] results in decreased expression of STAU2 mRNA (PMID 22079256)
- [potassium chromate(VI) co-treated with epigallocatechin gallate] results in increased expression of STC2 mRNA (PMID 22079256)
- [potassium chromate(VI) co-treated with epigallocatechin gallate] results in decreased expression of STK10 mRNA (PMID 22079256)
- [potassium chromate(VI) co-treated with epigallocatechin gallate] results in decreased expression of STK17A mRNA (PMID 22079256)
- [potassium chromate(VI) co-treated with epigallocatechin gallate] results in decreased expression of STK3 mRNA (PMID 22079256)
- [potassium chromate(VI) co-treated with epigallocatechin gallate] results in decreased expression of STK36 mRNA (PMID 22079256)
- [potassium chromate(VI) co-treated with epigallocatechin gallate] results in decreased expression of STK38 mRNA (PMID 22079256)
- [potassium chromate(VI) co-treated with epigallocatechin gallate] results in decreased expression of STK38L mRNA (PMID 22079256)
- [potassium chromate(VI) co-treated with epigallocatechin gallate] results in decreased expression of STK4 mRNA (PMID 22079256)
- [potassium chromate(VI) co-treated with epigallocatechin gallate] results in decreased expression of STK40 mRNA (PMID 22079256)
- [potassium chromate(VI) co-treated with epigallocatechin gallate] results in decreased expression of STPG1 mRNA (PMID 22079256)
- [potassium chromate(VI) co-treated with epigallocatechin gallate] results in decreased expression of STRADA mRNA (PMID 22079256)
- [potassium chromate(VI) co-treated with epigallocatechin gallate] results in decreased expression of STRADB mRNA (PMID 22079256)
- [potassium chromate(VI) co-treated with epigallocatechin gallate] results in decreased expression of STRN mRNA (PMID 22079256)
- [potassium chromate(VI) co-treated with epigallocatechin gallate] results in decreased expression of STX11 mRNA (PMID 22079256)
- [potassium chromate(VI) co-treated with epigallocatechin gallate] results in decreased expression of STX17 mRNA (PMID 22079256)
- [potassium chromate(VI) co-treated with epigallocatechin gallate] results in decreased expression of STX4 mRNA (PMID 22079256)
- [potassium chromate(VI) co-treated with epigallocatechin gallate] results in decreased expression of STX7 mRNA (PMID 22079256)
- [potassium chromate(VI) co-treated with epigallocatechin gallate] results in decreased expression of STXBP3 mRNA (PMID 22079256)
- [potassium chromate(VI) co-treated with epigallocatechin gallate] results in decreased expression of STXBP5 mRNA (PMID 22079256)
- [potassium chromate(VI) co-treated with epigallocatechin gallate] results in decreased expression of STXBP6 mRNA (PMID 22079256)
- [potassium chromate(VI) co-treated with epigallocatechin gallate] results in increased expression of SUMO4 mRNA (PMID 22079256)
- [potassium chromate(VI) co-treated with epigallocatechin gallate] results in decreased expression of SUOX mRNA (PMID 22079256)
- [potassium chromate(VI) co-treated with epigallocatechin gallate] results in decreased expression of SUPT3H mRNA (PMID 22079256)
- [potassium chromate(VI) co-treated with epigallocatechin gallate] results in increased expression of SUZ12P1 mRNA (PMID 22079256)
- [potassium chromate(VI) co-treated with epigallocatechin gallate] results in decreased expression of SVBP mRNA (PMID 22079256)
- [potassium chromate(VI) co-treated with epigallocatechin gallate] results in decreased expression of SWT1 mRNA (PMID 22079256)
- [potassium chromate(VI) co-treated with epigallocatechin gallate] results in increased expression of SYCE2 mRNA (PMID 22079256)
- [potassium chromate(VI) co-treated with epigallocatechin gallate] results in increased expression of SYF2 mRNA (PMID 22079256)
- [potassium chromate(VI) co-treated with epigallocatechin gallate] results in decreased expression of SYNC mRNA (PMID 22079256)
- [potassium chromate(VI) co-treated with epigallocatechin gallate] results in decreased expression of SYNE2 mRNA (PMID 22079256)
- [potassium chromate(VI) co-treated with epigallocatechin gallate] results in decreased expression of SYNJ2 mRNA (PMID 22079256)
- [potassium chromate(VI) co-treated with epigallocatechin gallate] results in decreased expression of SYT14 mRNA (PMID 22079256)
- [potassium chromate(VI) co-treated with epigallocatechin gallate] results in decreased expression of SYTL4 mRNA (PMID 22079256)
- [potassium chromate(VI) co-treated with epigallocatechin gallate] results in decreased expression of TACO1 mRNA (PMID 22079256)
- [potassium chromate(VI) co-treated with epigallocatechin gallate] results in decreased expression of TACSTD2 mRNA (PMID 22079256)
- [potassium chromate(VI) co-treated with epigallocatechin gallate] results in decreased expression of TADA2A mRNA (PMID 22079256)
- [potassium chromate(VI) co-treated with epigallocatechin gallate] results in decreased expression of TAF1B mRNA (PMID 22079256)
- [potassium chromate(VI) co-treated with epigallocatechin gallate] results in increased expression of TAF1D mRNA (PMID 22079256)
- [potassium chromate(VI) co-treated with epigallocatechin gallate] results in decreased expression of TANC1 mRNA (PMID 22079256)
